PRPF40A: pathway-derived functional interactions
Reactome functional interaction network. Organism: Homo sapiens.

- PRPF40A acts on [catalysis, same complex, shared input] CCAR1, CDC40, CHERP, DDX42, DDX46, DHX15, DNAJC8, PHF5A, PPP1R8, PUF60, RBM17, RBM5, SF3A1, SF3A2, SF3A3, SF3B1, SF3B2, SF3B3, SF3B4, SF3B5, SF3B6, SMNDC1, SNRPA1, SNRPB2, SNRPN, TCERG1, U2SURP.
- PRPF40A acts on [catalysis, shared input] ACIN1, BUD13, MFAP1, PNN, PQBP1, PRPF38A, RBMX2, RNPS1, SAP18, SNIP1, UBL5, WBP11, WBP4, ZMAT2.
- PRPF40A acts on and is acted on by [catalysis, same complex, shared input] SNRPB, SNRPD1, SNRPD2, SNRPD3, SNRPE, SNRPF, SNRPG.
- PRPF40A is functionally linked, without direction, to [same complex, shared input] ALYREF, DDX23, DDX39B, DDX5, DHX9, EFTUD2, FUS, GTF2F1, GTF2F2, HNRNPA1, HNRNPA2B1, HNRNPA3, HNRNPC, HNRNPD, HNRNPF, HNRNPH1, HNRNPH2, HNRNPK, HNRNPL, HNRNPM, HNRNPR, HNRNPU, HTATSF1, IK, LSM2, LSM3, LSM4, LSM5, LSM6, LSM7, LSM8, LUC7L3, MTREX, NCBP1, NCBP2, PCBP1, PCBP2, POLR2A, POLR2B, POLR2C, POLR2D, POLR2E, POLR2F, POLR2G, POLR2H, POLR2I, POLR2J, POLR2K, POLR2L, PPIH, PRP4K, PRPF3, PRPF31, PRPF4, PRPF6, PRPF8, PTBP1, RBM10, RBM25, RBM39, RBM42, RBM7, RBMX, SART1, SF1, SMU1, SNRNP200, SNRNP27, SNRNP40, SNRNP70, SNRPA, SNRPC, SNU13, SRRM1, SRRM2, SRRT, SRSF1, SRSF10, SRSF11, SRSF12, SRSF2, SRSF3, SRSF4, SRSF5, SRSF6, SRSF7, SRSF8, SRSF9, SUGP1, TRA2B, TXNL4A, U2AF1, U2AF1L4, U2AF2, USP39, YBX1.